MNXR202723: reaction in the MetaNetX namespace

Reaction: GDP + a neolactoside V(3)-alpha-Fuc-nLc6Cer(d18:1(4E)) = GDP-beta-L-fucose + a neolactoside nLc6Cer(d18:1(4E))
Not balanced or not checked.
Compounds:
- GDP (MNXM1103285; chebi:58189), C10H12N5O11P2, charge -3, SMILES NC1=NC2=C(N=CN2[C@@H]2O[C@H](COP(=O)([O-])OP(=O)([O-])[O-])[C@@H](O)[C@H]2O)C(=O)N1
- a neolactoside V(3)-alpha-Fuc-nLc6Cer(d18:1(4E)) (MNXM491891; chebi:133551), C65H112N3O37*, charge 0, SMILES [*]C(=O)N[C@@H](CO[C@@H]1O[C@H](CO)[C@@H](O[C@@H]2O[C@H](CO)[C@H](O)[C@H](O[C@@H]3O[C@H](CO)[C@@H](O[C@@H]4O[C@H](CO)[C@H](O)[C@H](O[C@@H]5O[C@H](CO)[C@@H](O[C@@H]6O[C@H](CO)[C@H](O)[C@H](O)[C@H]6O)[C@H](O[C@@H]6O[C@@H](C)[C@@H](O)[C@@H](O)[C@@H]6O)[C@H]5NC(C)=O)[C@H]4O)[C@H](O)[C@H]3NC(C)=O)[C@H]2O)[C@H](O)[C@H]1O)[C@H](O)/C=C/CCCCCCCCCCCCC
- GDP-beta-L-fucose (MNXM1364176; chebi:57273), C16H23N5O15P2, charge -2, SMILES C[C@@H]1O[C@H](OP(=O)([O-])OP(=O)([O-])OC[C@H]2O[C@@H](N3C=NC4=C3N=C(N)NC4=O)[C@H](O)[C@@H]2O)[C@@H](O)[C@H](O)[C@@H]1O
- a neolactoside nLc6Cer(d18:1(4E)) (MNXM43846; chebi:61610), C59H102N3O33*, charge 0, SMILES [*]C(=O)N[C@@H](CO[C@@H]1O[C@H](CO)[C@@H](O[C@@H]2O[C@H](CO)[C@H](O)[C@H](O[C@@H]3O[C@H](CO)[C@@H](O[C@@H]4O[C@H](CO)[C@H](O)[C@H](O[C@@H]5O[C@H](CO)[C@@H](O[C@@H]6O[C@H](CO)[C@H](O)[C@H](O)[C@H]6O)[C@H](O)[C@H]5NC(C)=O)[C@H]4O)[C@H](O)[C@H]3NC(C)=O)[C@H]2O)[C@H](O)[C@H]1O)[C@H](O)/C=C/CCCCCCCCCCCCC

The same reaction in each source database:
- Rhea 77723: a neolactoside nLc6Cer(d18:1(4E)) + GDP-beta-L-fucose = a neolactoside V(3)-alpha-Fuc-nLc6Cer(d18:1(4E)) + GDP + H(+)
